EC 2.7.1.113: deoxyguanosine kinase (BRENDA) (part 2 of 4)
Reaction: ATP + deoxyguanosine = ADP + dGMP

Cofactors:
- enzyme accepts several triphosphate donor substrates with preference for ATP and UTP; Homo sapiens [Eriksson 2002]
- enzyme can use several phosphate donors, but UTP is preferred in vitro; Homo sapiens [Van Rompay 2003]
- no activity with diphosphate as phosphate donor; Homo sapiens [Krawiec 2003a]
- the enzyme utilizes all naturally occurring ribo-and deoxyribonucleosides triphosphates, with the exception of dGTP, as phosphate donors; Bacillus subtilis [Andersen 2001]
- 2'-deoxyadenosine-3'-fluoro-3'-triphosphate (70% of the activity with ATP); Homo sapiens [Krawiec 2003b]
- 2'-deoxyadenosine-3'-fluoroara-3'-triphosphate (13% of the activity with ATP); Homo sapiens [Krawiec 2003b]
- 2'-deoxyadenosine-3'-triphosphate (53% of the activity with ATP); Homo sapiens [Krawiec 2003b]
- 3'-deoxyadenosine-2'-triphosphate (119% of the activity with ATP); Homo sapiens [Krawiec 2003b]
- 3'-deoxyadenosine-3'-fluoro-2'-triphosphate (25% of the activity with ATP); Homo sapiens [Krawiec 2003b]
- 3'-deoxyadenosine-3'-fluoroxylo-2'-triphosphate (55% of the activity with ATP); Homo sapiens [Krawiec 2003b]
- ATP; Bacillus subtilis, Homo sapiens, Dictyostelium discoideum [Andersen 2001, Feng 2004, Rylova 2005, Wang 2003, Piskur 2004, Wang 2005, Johansson 2001, Krawiec 2003b, Al-Madhoun 2004, Van Rompay 2003, Fyrberg 2007, Mousson de Camaret 2007, Lotfi 2006, Franco 2007, Sandrini 2007, Saada 2008]
- ATP (binding site structure and interactions, Gln111, Arg118, Met99, and Asp147 are involved, overview); Homo sapiens [Eriksson 2002]
- ATP (preferred phosphate donor substrate, stabilizes the enzyme); Homo sapiens [Krawiec 2003a]
- CTP; Bacillus subtilis [Andersen 2001]
- GTP; Bacillus subtilis [Andersen 2001]
- UTP; Bacillus subtilis, Homo sapiens [Andersen 2001, Eriksson 2002]
- UTP (preferred phosphate donor in vitro); Homo sapiens [Van Rompay 2003]

Metals and ions:
- divalent cations required, not activated by Zn2+; Sus scrofa [Green 1979]
- not activated by Cu2+; Homo sapiens [Yamada 1982]
- Ba2+ (slight activation); Homo sapiens [Yamada 1982]
- Ca2+ (52% of activity with Mg2+); Bos taurus [Park 1988]
- Ca2+ (60% of activity with Mg2+); Homo sapiens [Yamada 1982]
- Ca2+ (67% of activity with Mg2+); Sus scrofa [Green 1979]
- Ca2+ (activation); Mus musculus, Bos taurus, Sus scrofa, Homo sapiens [Barker 1981, Park 1988, Green 1979, Yamada 1982]
- Cd2+ (slight activation); Mus musculus, Bos taurus [Barker 1981, Park 1988]
- Co2+ (53% of activity with Mg2+); Bos taurus [Park 1988]
- Co2+ (59% of activity with Mg2+); Homo sapiens [Yamada 1982]
- Cr2+ (slight activation); Homo sapiens [Yamada 1982]
- Cu2+ (25% of activity with Mg2+); Bos taurus [Park 1988]
- Fe2+ (33% of activity with Mg2+); Homo sapiens [Yamada 1982]
- Fe2+ (67% of activity with Mg2+); Bos taurus [Park 1988]
- Fe2+ (slight activation); Sus scrofa [Green 1979]
- Mg2+; Homo sapiens [Krawiec 2003a, Feng 2004, Rylova 2005, Eriksson 2002, Wang 2003, Piskur 2004, Wang 2005, Johansson 2001, Krawiec 2003b, Al-Madhoun 2004, Van Rompay 2003]
- Mg2+ (2.5 mM used in assay conditions); Xenopus laevis [Mutahir 2016]
- Mg2+ (MgNTP2- is most probably the true phosphate donor); Bacillus subtilis [Andersen 2001]
- Mg2+ (required for activity); Mus musculus, Bos taurus, Sus scrofa, Homo sapiens, Bacillus subtilis [Barker 1981, Gower 1979, Park 1988, Green 1979, Yamada 1982, Andersen 2001]
- Mg2+ (required for activity, no inhibition by excess Mg2+, at 5 mM); Bacillus subtilis [Andersen 2001]
- Mn2+ (92% of activity with Mg2+); Sus scrofa [Green 1979]
- Mn2+ (activation, as effective as Mg2+); Bos taurus, Homo sapiens [Park 1988, Yamada 1982]
- Mn2+ (can replace Mg2+ to some extent); Mus musculus [Barker 1981]
- Ni2+ (slight activation); Homo sapiens [Yamada 1982]
- Zn2+ (28% of activity with Mg2+); Bos taurus [Park 1988]
- Zn2+ (45% of activity with Mg2+); Homo sapiens [Yamada 1982]
- Zn2+ (activation, can replace Mg2+ to some extent); Mus musculus [Barker 1981]

Activators (+):
- not activated by dCTP or dATP, with ATP as substrate; Bos taurus [Gower 1979]
- not activated by dTDP; Homo sapiens [Yamada 1982]
- CTP (activation, with ATP as substrate at pH 7); Homo sapiens [Yamada 1982]
- dCDP (slight stimulation, with ATP as substrate); Bos taurus [Gower 1979]
- dTDP (1 mM, 620% activation of mitochondrial deoxyguanosine kinase, positive modulation with ATP as substrate); Bos taurus [Gower 1979]
- dTTP (1 mM, 280% activation of mitochondrial deoxyguanosine kinase); Bos taurus [Gower 1979]
- dTTP (1 mM, 3-4fold activation of deoxyguanosine kinase at pH 7.0); Homo sapiens [Yamada 1982]
- dUTP (activation, with ATP as substrate, at pH 7); Homo sapiens [Yamada 1982]
- Sodium diphosphate (1 mM, 120% stimulation of mitochondrial deoxyguanosine kinase); Bos taurus [Gower 1979]
- Triton X-100; Homo sapiens [Eriksson 2002]
- Triton X-100 (maximal activation at concentrations above critical micelle concentration); Bos taurus [Park 1988]
- UDP (1 mM, 310% activation of mitochondrial deoxyguanosine kinase, with ATP as substrate); Bos taurus [Gower 1979]
- UTP (1 mM, 190% activation of mitochondrial deoxyguanosine kinase); Bos taurus [Gower 1979]
- UTP (slight inhibition at pH 6); Homo sapiens [Yamada 1982]
- UTP (stimulation with ATP as substrate, at pH 7); Homo sapiens [Yamada 1982]

Inhibitors (-):
- no substrate inhibition by CTP, ATP, and GTP; Bacillus subtilis [Andersen 2001]
- not inhibited by acyclovir, 6-thiodeoxyguanosine, methylacetimidate, pyridoxal phosphate; not inhibited by deoxyadenosine; not inhibited by deoxycytidine, adenosine; not inhibited by guanosine; Bos taurus [Park 1988]
- not inhibited by dADP; not inhibited by dATP; not inhibited by dCTP; not inhibited by GTP; Bos taurus [Gower 1979]
- not inhibited by dAMP; Sus scrofa [Green 1979]
- not inhibited by deoxyadenosine; Mus musculus [Barker 1981]
- not inhibited by deoxycytidine, adenosine; not inhibited by dTTP; not inhibited by inosine, cytidine, uridine, deoxythymidine, deoxyuridine; Homo sapiens [Yamada 1982]
- 1,2-Cyclohexanedione; Bos taurus [Park 1988]
- 1-alpha-D-arabinofuranosylguanine; Bos taurus [Park 1988]
- 2,3-Butanedione; Bos taurus [Park 1988]
- 2-fluoro-9-beta-D-arabinofuranosyladenine; Homo sapiens [Fyrberg 2008]
- 8-aza-2'-deoxyguanosine; Bos taurus [Park 1988]
- 8-azadeoxyguanosine; Bos taurus [Park 1988]
- 9-beta-D-arabinofuranosylguanine; Homo sapiens [Fyrberg 2008]
- ADP; Bos taurus [Park 1995]
- ADP (1 mM, 45% inhibition at pH 6.0); Homo sapiens [Yamada 1982]
- AMP (weak inhibition); Sus scrofa [Green 1979]
- arabinoadenosine; Homo sapiens [Yamada 1982]
- arabinocytidine; Homo sapiens [Yamada 1982]
- arabinosylguanine; Bos taurus [Park 1988]
- ATP (weak inhibition); Sus scrofa [Green 1979]
- carbodiimide; Bos taurus [Park 1988]
- cladribine; Homo sapiens [Fyrberg 2008]
- clofarabine; Homo sapiens [Fyrberg 2008]
- CMP (weak inhibition); Sus scrofa [Green 1979]
- CTP; Homo sapiens [Yamada 1982]
- CuSO4; Homo sapiens [Yamada 1982]
- cytarabine; Homo sapiens [Fyrberg 2008]
- dADP (1 mM, 49% inhibition at pH 6.0); Homo sapiens [Yamada 1982]
- dAMP; Homo sapiens [Herrstrom Sjoberg 2001]
- dATP; Homo sapiens [Herrstrom Sjoberg 2001]
- dATP (0.1 mM, 62% inhibition); Sus scrofa [Green 1979]
- dATP (1 mM, 71% inhibition at pH 6.0); Homo sapiens [Yamada 1982]
- dATP (feedback inhibition); Homo sapiens [Eriksson 2002]
- dCDP; Homo sapiens [Yamada 1982]
- dCMP (weak inhibition); Sus scrofa [Green 1979]
- dCTP; Homo sapiens [Yamada 1982]
- dCTP (0.1 mM, 48% inhibition); Sus scrofa [Green 1979]
- deoxyadenosine; Homo sapiens [Yamada 1982]
- deoxyadenosine (0.07 mM, 9% inhibition); Mus musculus [Barker 1981]
- deoxyadenosine (weak inhibition); Sus scrofa [Green 1979]
- deoxyinosine; Bos taurus, Homo sapiens [Park 1988, Yamada 1982]
- deoxyinosine (0.07 mM, 17% inhibition); Mus musculus [Barker 1981]
- dGDP; Bos taurus [Park 1995]
- dGDP (0.0021 mM, 50% inhibition, reversed by 0.2 mM dTTP); Homo sapiens [Yamada 1982]
- dGDP (0.1 mM, 55% inhibition); Bos taurus [Gower 1979]
- dGDP (0.1 mM, 97% inhibition); Mus musculus [Barker 1981]
- dGMP; Mus musculus, Bos taurus, Homo sapiens [Barker 1981, Park 1995, Herrstrom Sjoberg 2001]
- dGMP (0.1 mM, 44% inhibition); Sus scrofa [Green 1979]
- dGMP (1 mM, 64% inhibition at pH 6.0); Homo sapiens [Yamada 1982]
- dGMP (noncompetitive versus UTP and 2'-deoxyguanosine); Bacillus subtilis [Andersen 2001]
- dGMP (very weak inhibition); Bos taurus [Gower 1979]
- dGTP; Bos taurus, Homo sapiens, Lactobacillus johnsonii, Lactobacillus acidophilus [Park 1995, Herrstrom Sjoberg 2001, Park 2002, Hong 1995]
- dGTP (0.001 mM, 50% inhibition, 1 mM, complete inhibition, reversed by 0.2 mM dTTP); Homo sapiens [Yamada 1982]
- dGTP (0.1 mM, 99% inhibition); Mus musculus [Barker 1981]
- dGTP (0.1 mM, complete inhibition); Sus scrofa [Green 1979]
- dGTP (0.5 mM, 95% of recombinant dGK); Lactobacillus johnsonii [Ma 1995]
- dGTP (1 mM, 96% inhibition); Bos taurus [Gower 1979]
- dGTP (feedback inhibition); Homo sapiens [Eriksson 2002]
- dIMP; Bos taurus, Homo sapiens [Park 1995, Herrstrom Sjoberg 2001]
- diphosphate (competitive inhibition); Homo sapiens [Krawiec 2003a]
- dITP; Bos taurus [Park 1995]
- dITP (0.1 mM, 65% inhibition); Bos taurus [Gower 1979]
- dTDP; Mus musculus, Bos taurus [Barker 1981, Park 1995]
- dTDP (1 mM, 51% inhibition at pH 6.0); Homo sapiens [Yamada 1982]
- dTMP (weak inhibition); Sus scrofa [Green 1979]
- dTTP (0.1 mM, 30% inhibition); Sus scrofa [Green 1979]
- dUTP; Homo sapiens [Yamada 1982]
- EDTA; Homo sapiens [Yamada 1982]
- ethoxyformic anhydride (deoxyguanosine slightly protects); Bos taurus [Park 1988]
- GDP (1 mM, 50% inhibition at pH 6.0); Homo sapiens [Yamada 1982]
- gemcitabine; Homo sapiens [Fyrberg 2008]
- GMP (weak inhibition); Sus scrofa [Green 1979]
- GTP; Homo sapiens [Yamada 1982]
- GTP (0.1 mM, 33% inhibition); Sus scrofa [Green 1979]
- guanosine; Homo sapiens [Yamada 1982]
- IDP (1 mM, 58% inhibition at pH 6.0); Homo sapiens [Yamada 1982]
- Iodine; Bos taurus [Park 1988]
- N-ethylmaleimide; Bos taurus [Park 1988]
- p-mercuribenzoate; Bos taurus [Park 1988]
- ribavirin; Homo sapiens [Yamada 1982]
- Rose Bengal mediated photooxidation (deoxyguanosine protects); Bos taurus [Park 1988]
- UDP (competitive versus UTP, noncompetitive versus 2'-deoxyguanosine); Bacillus subtilis [Andersen 2001]
- UDP (strong inhibition); Mus musculus [Barker 1981]
- UMP (0.1 mM, 24% inhibition); Sus scrofa [Green 1979]
- UTP; Homo sapiens [Yamada 1982]
- UTP (0.1 mM, 30% inhibition); Sus scrofa [Green 1979]
- UTP (substrate inhibition, overview); Bacillus subtilis [Andersen 2001]

Ki:
- product inhibition of the enzyme, overview; Bacillus subtilis [Andersen 2001]
- 0.00003 mM for dGTP (pH 7.4, 37°C, vs. ATP, mitochondrial deoxyguanosine kinase); Bos taurus [Park 1995]
- 0.00007 mM for dGTP (pH 5.2, 37°C, competitive vs. MgATP2-, at MgATP2- concentrations above 0.5 mM); Mus musculus [Barker 1981]
- 0.0001 mM for dITP (pH 7.4, 37°C, vs. ATP, mitochondrial deoxyguanosine kinase); Bos taurus [Park 1995]
- 0.0004 mM for dGTP (pH 7.6, 37°C, recombinant deoxyguanosine kinase); Homo sapiens [Herrstrom Sjoberg 2001]
- 0.00052 mM for dGDP (pH 7.4, 37°C, vs. ATP, mitochondrial deoxyguanosine kinase); Bos taurus [Park 1995]
- 0.0007 mM for dGDP (pH 5.2, 37°C, competitive vs. MgATP2-, at MgATP2- concentrations above 0.5 mM); Mus musculus [Barker 1981]
- 0.00093 mM for dGTP (pH 7.4, 37°C, vs. deoxyguanosine, mitochondrial deoxyguanosine kinase); Bos taurus [Park 1995]
- 0.0019 mM for dGTP (pH 5.2, 37°C, competitive vs. deoxyguanosine); Mus musculus [Barker 1981]
- 0.0019 mM for dGTP (pH 8.0, 20°C, vs. ATP); Lactobacillus acidophilus [Hong 1995]
- 0.0026 mM for dITP (pH 7.4, 37°C, vs. deoxyguanosine, mitochondrial deoxyguanosine kinase); Bos taurus [Park 1995]
- 0.003 mM for UDP (pH 5.2, 37°C, competitive vs. MgATP2-, at MgATP2- concentrations above 0.5 mM); Mus musculus [Barker 1981]
- 0.00333 mM for dGTP (pH 8.0, 20°C, vs. deoxyguanosine); Lactobacillus acidophilus [Hong 1995]
- 0.004 mM for dGMP (pH 7.6, 37°C, recombinant deoxyguanosine kinase); Homo sapiens [Herrstrom Sjoberg 2001]
- 0.0058 mM for dGMP (pH 7.4, 37°C, vs. ATP mitochondrial deoxyguanosine kinase); Bos taurus [Park 1995]
- 0.0087 mM for dGDP (pH 7.4, 37°C, vs. deoxyguanosine, mitochondrial deoxyguanosine kinase); Bos taurus [Park 1995]
- 0.009 mM for dGMP (pH 7.4, 37°C, vs. dTTP, mitochondrial deoxyguanosine kinase); Bos taurus [Park 1995]
- 0.021 mM for dGTP (pH 8.0, 37°C); Sus scrofa [Green 1979]
- 0.028 mM for dAMP (pH 7.6, 37°C, recombinant deoxyguanosine kinase); Homo sapiens [Herrstrom Sjoberg 2001]
- 0.031 mM for dIMP (pH 7.4, 37°C, vs. ATP, mitochondrial deoxyguanosine kinase); Bos taurus [Park 1995]
- 0.041 mM for dATP (pH 7.6, 37°C, recombinant deoxyguanosine kinase); Homo sapiens [Herrstrom Sjoberg 2001]
- 0.063 mM for UDP (pH 8.5, 37°C, cosubstrate UTP); Bacillus subtilis [Andersen 2001]
- 0.075 mM for deoxyinosine (pH 7.4, 37°C, competitive vs. deoxyguanosine, mitochondrial deoxyguanosine kinase); Bos taurus [Park 1988]
- 0.076 mM for dGMP (pH 8.0, 37°C); Sus scrofa [Green 1979]
- 0.078 mM for dIMP (pH 7.6, 37°C, recombinant deoxyguanosine kinase); Homo sapiens [Herrstrom Sjoberg 2001]
- 0.098 mM for dIMP (pH 7.4, 37°C, vs. deoxyguanosine, mitochondrial deoxyguanosine kinase); Bos taurus [Park 1995]
- 0.1 mM for dGMP (pH 7.4, 37°C, vs. deoxyguanosine, mitochondrial deoxyguanosine kinase); Bos taurus [Park 1995]
- 0.117 mM for 1-alpha-D-arabinofuranosylguanine (pH 7.4, 37°C, competitive vs. deoxyguanosine, mitochondrial deoxyguanosine kinase); Bos taurus [Park 1988]
- 0.18 mM for dGMP (pH 5.2, 37°C, competitive vs. deoxyguanosine); Mus musculus [Barker 1981]
- 0.21 mM for dTDP (pH 7.4, 37°C, vs. ATP, mitochondrial deoxyguanosine kinase); Bos taurus [Park 1995]
- 0.25 mM for dGMP (pH 7.4, 37°C, vs.ATP, mitochondrial deoxyguanosine kinase); Bos taurus [Park 1995]
- 0.34 mM for deoxyadenosine (pH 8.0, 37°C); Sus scrofa [Green 1979]
- 0.39 mM for dTDP (pH 7.4, 37°C, vs. deoxyguanosine, mitochondrial deoxyguanosine kinase); Bos taurus [Park 1995]
- 0.43 mM for 8-aza-2'-deoxyguanosine (pH 7.4, 37°C, competitive vs. deoxyguanosine, mitochondrial deoxyguanosine kinase); Bos taurus [Park 1988]
- 0.73 mM for dTDP (pH 7.4, 37°C, vs. dTTP, mitochondrial deoxyguanosine kinase); Bos taurus [Park 1995]
- 1 mM for ADP (pH 7.4, 37°C, noncompetitive vs. deoxyguanosine, mitochondrial deoxyguanosine kinase); Bos taurus [Park 1995]

KM:
- reaction of the mutant L250S with 2'-deoxyguanosine follows Michaelis-Menten kinetics, while the reaction with 2'-deoxyadenosine shows biphasic kinetics; Homo sapiens [Wang 2005]
- the reaction with triphosphate follows strict Michaelis-Menten kinetics, while ATP exhibits negative cooperativity; Homo sapiens [Krawiec 2003a]
- 0.00032 mM for deoxyguanosine (pH 8.0, 37°C); Sus scrofa [Green 1979]
- 0.0005 mM for deoxyguanosine (at pH 8.0, temperature not specified in the publication); Xenopus laevis [Mutahir 2016]
- 0.0006 mM for 2'-deoxyguanosine (pH 8.5, 37°C, cosubstrate UTP); Bacillus subtilis [Andersen 2001]
- 0.0006 mM for 2'-deoxyguanosine (pH 8.5, 37°C, recombinant enzyme, with UTP as donor substrate); Bacillus subtilis [Andersen 2001]
- 0.0014 mM for deoxyguanosine; Dictyostelium discoideum [Sandrini 2007]
- 0.0017 mM for 2'-deoxyguanosine (pH 8.5, 37°C, recombinant enzyme, with CTP as donor substrate); Bacillus subtilis [Andersen 2001]
- 0.0017 mM for 2'-deoxyguanosine (recombinant enzyme, pH 7.6, 37°C); Homo sapiens [Feng 2004]
- 0.0018 mM for 2'-deoxyguanosine (control group, pH 7.4, 37°C); Homo sapiens [Mousson de Camaret 2007]
- 0.0019 mM for 2'-deoxyguanosine (brother (N46S), pH 7.4, 37°C); Homo sapiens [Mousson de Camaret 2007]
- 0.0023 mM for 2'-deoxyguanosine (father (L266R), pH 7.4, 37°C); Homo sapiens [Mousson de Camaret 2007]
- 0.0025 mM for deoxyguanosine (pH 6.0, 37°C); Homo sapiens [Yamada 1982]
- 0.0026 mM for 2'-deoxyadenosine (patient with double mutation N46S/L266, pH 7.4, 37°C); Homo sapiens [Mousson de Camaret 2007]
- 0.0028 mM for 2'-deoxyguanosine (mother (N46S), pH 7.4, 37°C); Homo sapiens [Mousson de Camaret 2007]
- 0.0028 mM for deoxyguanosine (pH 7.6, 37°C, recombinant deoxguanosine kinase, cosubstrate ATP); Homo sapiens [Herrstrom Sjoberg 2001]
- 0.0034 mM for 2'-deoxyguanosine (patient with double mutation N46S/L266, pH 7.4, 37°C); Homo sapiens [Mousson de Camaret 2007]
- 0.0035 mM for 2'-deoxyadenosine (father (L266R), pH 7.4, 37°C); Homo sapiens [Mousson de Camaret 2007]
- 0.0037 mM for deoxyguanosine (pH 7.6, 37°C, recombinant deoxguanosine kinase, cosubstrate UTP); Homo sapiens [Herrstrom Sjoberg 2001]
- 0.004 mM for 2'-deoxyguanosine (pH 7.6, recombinant wild-type enzyme); Homo sapiens [Wang 2003]
- 0.004 mM for 2'-deoxyguanosine (pH 7.6, wild-type enzyme); Homo sapiens [Wang 2005]
- 0.004 mM for deoxyguanosine (pH 7.6, recombinant mitochondrial deoxyguanosine kinase); Homo sapiens [Sjoberg 1998]
- 0.0041 mM for 2'-deoxyadenosine (brother (N46S), pH 7.4, 37°C); Homo sapiens [Mousson de Camaret 2007]
- 0.0047 mM for deoxyguanosine; Bos taurus [Park 1995]
- 0.0047 mM for deoxyguanosine (pH 7.4, 37°C, mitochondrial deoxyguanosine kinase); Bos taurus [Park 1988]
- 0.0052 mM for 2'-deoxyguanosine (pH 7.6, recombinant mutant E227K); Homo sapiens [Wang 2003]
- 0.0053 mM for 2'-deoxyadenosine (mother (N46S), pH 7.4, 37°C); Homo sapiens [Mousson de Camaret 2007]
- 0.006 mM for deoxyguanosine (pH 7.5, 37°C, mitochondrial deoxyguanosine kinase); Bos taurus [Gower 1979]
- 0.006 mM for UTP (pH 8.5, 37°C); Bacillus subtilis [Andersen 2001]
- 0.006 mM for UTP (pH 8.5, 37°C, recombinant enzyme, with 2'-deoxyguanosine as acceptor substrate); Bacillus subtilis [Andersen 2001]
- 0.0065 mM for 2'-deoxyguanosine (pH 8.5, 37°C, cosubstrate ATP); Bacillus subtilis [Andersen 2001]
- 0.0065 mM for 2'-deoxyguanosine (pH 8.5, 37°C, recombinant enzyme, with ATP as donor substrate); Bacillus subtilis [Andersen 2001]
- 0.0068 mM for 2'-deoxyadenosine (control group, pH 7.4, 37°C); Homo sapiens [Mousson de Camaret 2007]
- 0.007 mM for deoxyguanosine (pH 5.2, 37°C); Mus musculus [Barker 1981]
- 0.008 mM for 2-chlorodeoxyadenosine (pH 7.6, 37°C, recombinant deoxguanosine kinase, cosubstrate UTP); Homo sapiens [Herrstrom Sjoberg 2001]
- 0.0085 mM for ATP (pH 7.6, recombinant wild-type enzyme, with 2'-deoxyguanosine); Homo sapiens [Wang 2003]
- 0.0085 mM for ATP (pH 7.6, wild-type enzyme, with 2'-deoxyguanosine); Homo sapiens [Wang 2005]
- 0.01 mM for 2'-deoxyguanosine (pH 8.5, 37°C, cosubstrate GTP); Bacillus subtilis [Andersen 2001]
- 0.0104 mM for 2'-deoxyguanosine (pH 8.5, 37°C, recombinant enzyme, with GTP as donor substrate); Bacillus subtilis [Andersen 2001]
- 0.012 mM for deoxyinosine (pH 7.6, recombinant mitochondrial deoxyguanosine kinase); Homo sapiens [Sjoberg 1998]
- 0.014 mM for ATP (pH 7.6, recombinant mutant E227K, with 2'-deoxyguanosine); Homo sapiens [Wang 2003]
- 0.017 mM for 2'-deoxyguanosine (pH 8.5, 37°C, cosubstrate CTP); Bacillus subtilis [Andersen 2001]
- 0.02 mM for ATP (pH 7.5, 37°C); Homo sapiens [Krawiec 2003a]
- 0.021 mM for deoxyinosine (pH 7.4, 37°C, mitochondrial deoxyguanosine kinase); Bos taurus [Park 1988]
- 0.023 mM for 2'-deoxyguanosine (pH 7.6, mutant L250S); Homo sapiens [Wang 2005]
- 0.023 mM for ATP (ATP in form of MgATP2-); Mus musculus [Barker 1981]
- 0.023 mM for ATP (pH 5.2, 37°C, at concentrations below 0.5 mM); Mus musculus [Barker 1981]
- 0.033 mM for arabinosyl guanine (pH 7.6, recombinant mitochondrial deoxyguanosine kinase); Homo sapiens [Sjoberg 1998]
- 0.034 mM for ATP (pH 7.6, mutant L250S, with 2'-deoxyguanosine); Homo sapiens [Wang 2005]
- 0.035 mM for CTP (pH 8.5, 37°C); Bacillus subtilis [Andersen 2001]
- 0.035 mM for CTP (pH 8.5, 37°C, recombinant enzyme, with 2'-deoxyguanosine as acceptor substrate); Bacillus subtilis [Andersen 2001]
- 0.036 mM for ATP (pH 8.5, 37°C); Bacillus subtilis [Andersen 2001]
- 0.036 mM for ATP (pH 8.5, 37°C, recombinant enzyme, with 2'-deoxyguanosine as acceptor substrate); Bacillus subtilis [Andersen 2001]
- 0.046 mM for GTP (pH 8.5, 37°C); Bacillus subtilis [Andersen 2001]
- 0.046 mM for GTP (pH 8.5, 37°C, recombinant enzyme, with 2'-deoxyguanosine as acceptor substrate); Bacillus subtilis [Andersen 2001]
- 0.056 mM for 2-chloro-2'-arabino-fluoro-2'-deoxyadenosine (pH 7.6, recombinant mitochondrial deoxyguanosine kinase); Homo sapiens [Sjoberg 1998]
- 0.062 mM for 2-chlorodeoxyadenosine (pH 7.6, 37°C, recombinant deoxguanosine kinase, cosubstrate ATP); Homo sapiens [Herrstrom Sjoberg 2001]
- 0.065 mM for deoxyguanosine (pH 8.0, 20°C); Lactobacillus acidophilus [Hong 1995]
- 0.078 mM for 2-chloro-2'-deoxyadenosine (pH 7.6, recombinant mitochondrial deoxyguanosine kinase); Homo sapiens [Sjoberg 1998]
- 0.08 mM for dTTP (pH 7.4, 37°C, mitochondrial deoxyguanosine kinase); Bos taurus [Park 1988]
- 0.087 mM for deoxyguanosine (pH 8.0, 20°C); Lactobacillus johnsonii [Park 2002]
- 0.092 mM for Triphosphate (pH 7.5, 37°C); Homo sapiens [Krawiec 2003a]
- 0.0974 mM for ATP (pH 7.6, recombinant mutant R142K, with 2'-deoxyguanosine); Homo sapiens [Wang 2003]
- 0.123 mM for 2'-deoxyguanosine (pH 7.6, recombinant mutant R142K); Homo sapiens [Wang 2003]
- 0.125 mM for UTP (pH 7.4, 37°C, mitochondrial deoxyguanosine kinase); Bos taurus [Park 1988]
- 0.13 mM for ATP (ATP in form of MgATP2-); Homo sapiens [Yamada 1982]
- 0.13 mM for ATP (pH 6.0, 37°C); Homo sapiens [Yamada 1982]
- 0.206 mM for deoxyadenosine; Dictyostelium discoideum [Sandrini 2007]
- 0.242 mM for ATP (pH 7.6, recombinant mutant E227K, with 2'-deoxyadenosine); Homo sapiens [Wang 2003]
- 0.269 mM for ATP (pH 7.6, recombinant wild-type enzyme, with 2'-deoxyadenosine); Homo sapiens [Wang 2003]
- 0.269 mM for ATP (pH 7.6, wild-type enzyme, with 2'-deoxyadenosine); Homo sapiens [Wang 2005]
- 0.302 mM for ATP (pH 7.6, mutant L250S, with 2'-deoxyadenosine); Homo sapiens [Wang 2005]
- 0.34 mM for deoxycytidine (pH 7.6, recombinant mitochondrial deoxyguanosine kinase); Homo sapiens [Sjoberg 1998]
- 0.34 mM for deoxyguanosine (pH 8.0, 20°C, D84N mutant enzyme); Lactobacillus johnsonii [Park 2002]
- 0.36 mM for deoxyguanosine (pH 8.0, 20°C, D84A mutant enzyme); Lactobacillus johnsonii [Park 2002]
- 0.414 mM for 2'-deoxyadenosine (pH 7.6, recombinant mutant E227K); Homo sapiens [Wang 2003]
- 0.46 mM for 2-fluoro-arabinosyl-adenine (pH 7.6, recombinant mitochondrial deoxyguanosine kinase); Homo sapiens [Sjoberg 1998]
- 0.467 mM for 2'-deoxyadenosine (pH 7.6, recombinant wild-type enzyme); Homo sapiens [Wang 2003]
- 0.467 mM for 2'-deoxyadenosine (pH 7.6, wild-type enzyme); Homo sapiens [Wang 2005]
- 0.47 mM for deoxyadenosine (pH 7.6, recombinant mitochondrial deoxyguanosine kinase); Homo sapiens [Sjoberg 1998]
- 0.5 mM for 2'-deoxyadenosine (pH 7.6, mutant L250S); Homo sapiens [Wang 2005]
- 0.55 mM for deoxyguanosine (pH 8.0, 20°C, D84E mutant enzyme); Lactobacillus johnsonii [Park 2002]
- 0.63 mM for ATP (ATP in form of MgATP2-); Mus musculus [Barker 1981]
- 0.63 mM for ATP (pH 5.2, 37°C, at concentrations above 0.5 mM); Mus musculus [Barker 1981]
- 0.63 mM for deoxyadenosine (pH 6.0, 37°C); Homo sapiens [Yamada 1982]
- 0.76 mM for deoxyguanosine (pH 8.0, 20°C, R79K mutant enzyme); Lactobacillus acidophilus [Hong 1995]
- 0.78 mM for ATP; Bos taurus [Park 1995]
- 0.78 mM for ATP (pH 7.4, 37°C, mitochondrial deoxyguanosine kinase); Bos taurus [Park 1988]
- 10.624 mM for deoxyuridine (at pH 8.0, temperature not specified in the publication); Xenopus laevis [Mutahir 2016]
- 2.2 mM for dTTP (dTTP in form of MgdTTP2-); Homo sapiens [Yamada 1982]
- 2.2 mM for dTTP (pH 6.0, 37°C); Homo sapiens [Yamada 1982]
- 2.689 mM for deoxyadenosine (at pH 8.0, temperature not specified in the publication); Xenopus laevis [Mutahir 2016]
- 201.859 mM for deoxythymidine (at pH 8.0, temperature not specified in the publication); Xenopus laevis [Mutahir 2016]
- 3.3 mM for ATP (ATP in form of MgATP2-); Sus scrofa [Green 1979]
- 3.3 mM for ATP (pH 8.0, 37°C); Sus scrofa [Green 1979]
- 4.424 mM for deoxycytidine (at pH 8.0, temperature not specified in the publication); Xenopus laevis [Mutahir 2016]
- 7 mM for dioxolane guanosine (recombinant enzyme, pH 7.6, 37°C); Homo sapiens [Feng 2004]

kcat:
- 0.0047 s-1 for deoxyadenosine; Dictyostelium discoideum [Sandrini 2007]
- 0.02 s-1 for deoxyuridine (at pH 8.0, temperature not specified in the publication); Xenopus laevis [Mutahir 2016]
- 0.025 s-1 for dioxolane guanosine (recombinant enzyme, pH 7.6, 37°C); Homo sapiens [Feng 2004]
- 0.03 s-1 for 2'-deoxyguanosine (recombinant enzyme, pH 7.6, 37°C); Homo sapiens [Feng 2004]
- 0.07 s-1 for deoxythymidine (at pH 8.0, temperature not specified in the publication); Xenopus laevis [Mutahir 2016]
- 0.11 s-1 for deoxyguanosine (at pH 8.0, temperature not specified in the publication); Xenopus laevis [Mutahir 2016]
- 0.3 s-1 for deoxyadenosine (at pH 8.0, temperature not specified in the publication); Xenopus laevis [Mutahir 2016]
- 0.51 s-1 for deoxycytidine (at pH 8.0, temperature not specified in the publication); Xenopus laevis [Mutahir 2016]
- 1.41 s-1 for 2'deoxyguanosine (pH 8.5, 37°C, recombinant enzyme, with UTP as donor substrate); Bacillus subtilis [Andersen 2001]
- 1.41 s-1 for deoxyguanosine (pH 8.5, 37°C, cosubstrate UTP); Bacillus subtilis [Andersen 2001]
- 1.41 s-1 for UTP (pH 8.5, 37°C, recombinant enzyme, with 2'-deoxyguanosine as acceptor substrate); Bacillus subtilis [Andersen 2001]
- 1.53 s-1 for 2'deoxyguanosine (pH 8.5, 37°C, recombinant enzyme, with ATP as donor substrate); Bacillus subtilis [Andersen 2001]
- 1.53 s-1 for ATP (pH 8.5, 37°C, recombinant enzyme, with 2'-deoxyguanosine as acceptor substrate); Bacillus subtilis [Andersen 2001]
- 1.53 s-1 for deoxyguanosine (pH 8.5, 37°C, cosubstrate ATP); Bacillus subtilis [Andersen 2001]
- 1.69 s-1 for 2'deoxyguanosine (pH 8.5, 37°C, recombinant enzyme, with GTP as donor substrate); Bacillus subtilis [Andersen 2001]
- 1.69 s-1 for deoxyguanosine (pH 8.5, 37°C, cosubstrate GTP); Bacillus subtilis [Andersen 2001]
- 1.69 s-1 for GTP (pH 8.5, 37°C, recombinant enzyme, with 2'-deoxyguanosine as acceptor substrate); Bacillus subtilis [Andersen 2001]
- 2.25 s-1 for 2'deoxyguanosine (pH 8.5, 37°C, recombinant enzyme, with CTP as donor substrate); Bacillus subtilis [Andersen 2001]
- 2.25 s-1 for CTP (pH 8.5, 37°C, recombinant enzyme, with 2'-deoxyguanosine as acceptor substrate); Bacillus subtilis [Andersen 2001]
- 2.25 s-1 for deoxyguanosine (pH 8.5, 37°C, cosubstrate CTP); Bacillus subtilis [Andersen 2001]
- 3 s-1 for deoxyguanosine; Dictyostelium discoideum [Sandrini 2007]

References:
[Barker 1981] Barker, J.; Lewis, R.A. Deoxyguanosine kinase of neonatal mouse skin tissue (1981), Biochim. Biophys. Acta, 658, 111-123.
[Gower 1979] Gower, W.R.; Carr, M.C.; Ives, D.H. Deoxyguanosine kinase. Distinct molecular forms in mitochondria and cytosol (1979), J. Biol. Chem., 254, 2180-2183.
[Park 1988] Park, I.; Ives, D.H. Properties of a highly purified mitochondrial deoxyguanosine kinase (1988), Arch. Biochem. Biophys., 266, 51-60.
[Green 1979] Green, F.J.; Lewis, R.A. Partial purification and characterization of deoxyguanosine kinase from pig skin (1979), Biochem. J., 183, 547-553.
[Yamada 1982] Yamada, Y.; Goto, H.; Ogasawara, N. Deoxyguanosine kinase from human placenta (1982), Biochim. Biophys. Acta, 709, 265-272.
[Park 1995] Park, I.; Ives, D.H. Kinetic mechanism and end-product regulation of deoxyguanosine kinase from beef liver mitochondria (1995), J. Biochem., 117, 1058-1061.
[Sjoberg 1998] Sjoberg, A.H.; Wang, L.; Eriksson, S. Substrate specificity of human recombinant mitochondrial deoxyguanosine kinase with cytostatic and antiviral purine and pyrimidine analogs (1998), Mol. Pharmacol., 53, 270-273.
[Andersen 2001] Andersen, R.B.; Neuhard, J. Deoxynucleoside kinases encoded by the yaaG and yaaF genes of Bacillus subtilis. Substrate specificity and kinetic analysis of deoxyguanosine kinase with UTP as the preferred phosphate donor (2001), J. Biol. Chem., 276, 5518-5524.
[Herrstrom Sjoberg 2001] Herrstrom Sjoberg, A.; Wang, L.; Eriksson, S. Antiviral guanosine analogs as substrates for deoxyguanosine kinase: implications for chemotherapy (2001), Antimicrob. Agents Chemother., 45, 739-742.
[Park 2002] Park, I.; Ives, D.H. Mutations within the putative active site of heterodimeric deoxyguanosine kinase block the allosteric activation of the deoxyadenosine kinase subunit (2002), J. Biochem. Mol. Biol., 35, 244-247.
[Hong 1995] Hong, Y.S.; Ma, G.T.; Ives, D.H. Directed mutagenesis of deoxyguanosine site at arginine 79 up-regulates turnover on deoxyadenosine kinase subunit of heterodimeric enzyme from Lactobacillus acidophilus R26 (1995), J. Biol. Chem., 270, 6602-6606.
[Ma 1995] Ma, G.T.; Hong, Y.S.; Ives, D.H. Cloning and expression of the heterodimeric deoxyguanosine kinase/deoxyadenosine kinase of Lactobacillus acidophilus R-26 (1995), J. Biol. Chem., 270, 6595-6601.
[Krawiec 2003a] Krawiec, K.; Kierdaszuk, B.; Shugar, D. Inorganic tripolyphosphate (PPP(i)) as a phosphate donor for human deoxyribonucleoside kinases (2003), Biochem. Biophys. Res. Commun., 301, 192-197.
[Feng 2004] Feng, J.Y.; Parker, W.B.; Krajewski, M.L.; Deville-Bonne, D.; Veron, M.; Krishnan, P.; Cheng, Y.C.; Borroto-Esoda, K. Anabolism of amdoxovir: phosphorylation of dioxolane guanosine and its 5'-phosphates by mammalian phosphotransferases (2004), Biochem. Pharmacol., 68, 1879-1888.
[Rylova 2005] Rylova, S.N.; Albertioni, F.; Flygh, G.; Eriksson, S. Activity profiles of deoxynucleoside kinases and 5'-nucleotidases in cultured adipocytes and myoblastic cells: insights into mitochondrial toxicity of nucleoside analogs (2005), Biochem. Pharmacol., 69, 951-960.
[Eriksson 2002] Eriksson, S.; Munch-Petersen, B.; Johansson, K.; Eklund, H. Structure and function of cellular deoxyribonucleoside kinases (2002), Cell. Mol. Life Sci., 59, 1327-1346.
[Wang 2003] Wang, L.; Eriksson, S. Mitochondrial deoxyguanosine kinase mutations and mitochondrial DNA depletion syndrome (2003), FEBS Lett., 554, 319-322.
[Piskur 2004] Piskur, J.; Sandrini, M.P.B.; Knecht, W.; Munch-Petersen, B. Animal deoxyribonucleoside kinases: 'forward' and 'retrograde' evolution of their substrate specificity (2004), FEBS Lett., 560, 3-6.
[Wang 2005] Wang, L.; Limongelli, A.; Vila, M.R.; Carrara, F.; Zeviani, M.; Eriksson, S. Molecular insight into mitochondrial DNA depletion syndrome in two patients with novel mutations in the deoxyguanosine kinase and thymidine kinase 2 genes (2005), Mol. Genet. Metab., 84, 75-82.
[Johansson 2001] Johansson, K.; Ramaswamy, S.; Ljungcrantz, C.; Knecht, W.; Piskur, J.; Munch-Petersen, B.; Eriksson, S.; Eklund, H. Structural basis for substrate specificities of cellular deoxyribonucleoside kinases (2001), Nat. Struct. Biol., 8, 616-620.
[Krawiec 2003b] Krawiec, K.; Kierdaszuk, B.; Kalinichenko, E.N.; Rubinova, E.B.; Mikhailopulo, I.A.; Eriksson, S.; Munch-Petersen, B.; Shugar, D. Ability of adenosine-2'(3')-deoxy-3'(2')-triphosphates and related analogues to replace ATP as phosphate donor for all human and Drosphila melanogaster deoxyribonucleoside kinases (2003), Nucleosides Nucleotides Nucleic Acids, 22, 1525-1529.
[Al-Madhoun 2004] Al-Madhoun, A.S.; Eriksson, S.; Wang, Z.X.; Naimi, E.; Knaus, E.E.; Wiebe, L.I. Phosphorylation of isocarbostyril- and difluorophenyl-nucleoside thymidine mimics by the human deoxynucleoside kinases (2004), Nucleosides Nucleotides Nucleic Acids, 23, 1865-1874.
[Van Rompay 2003] Van Rompay, A.R.; Johansson, M.; Karlsson, A. Substrate specificity and phosphorylation of antiviral and anticancer nucleoside analogues by human deoxyribonucleoside kinases and ribonucleoside kinases (2003), Pharmacol. Ther., 100, 119-139.
[Fyrberg 2007] Fyrberg, A.; Albertioni, F.; Lotfi, K. Cell cycle effect on the activity of deoxynucleoside analogue metabolising enzymes (2007), Biochem. Biophys. Res. Commun., 357, 847-853.
[Mousson de Camaret 2007] Mousson de Camaret, B.; Taanman, J.W.; Padet, S.; Chassagne, M.; Mayencon, M.; Clerc-Renaud, P.; Mandon, G.; Zabot, M.T.; Lachaux, A.; Bozon, D. Kinetic properties of mutant deoxyguanosine kinase in a case of reversible hepatic mtDNA depletion (2007), Biochem. J., 402, 377-385.
[Lotfi 2006] Lotfi, K.; Karlsson, K.; Fyrberg, A.; Juliusson, G.; Jonsson, V.; Peterson, C.; Eriksson, S.; Albertioni, F. The pattern of deoxycytidine- and deoxyguanosine kinase activity in relation to messenger RNA expression in blood cells from untreated patients with B-cell chronic lymphocytic leukemia (2006), Biochem. Pharmacol., 71, 882-890.
[Franco 2007] Franco, M.; Johansson, M.; Karlsson, A. Depletion of mitochondrial DNA by down-regulation of deoxyguanosine kinase expression in non-proliferating HeLa cells (2007), Exp. Cell Res., 313, 2687-2694.
[Sandrini 2007] Sandrini, M.P.B.; Soederbom, F.; Mikkelsen, N.E.; Piskur, J. Dictyostelium discoideum salvages purine deoxyribonucleosides by highly specific bacterial-like deoxyribonucleoside kinases (2007), J. Mol. Biol., 369, 653-664.
[Saada 2008] Saada, A. Mitochondrial deoxyribonucleotide pools in deoxyguanosine kinase deficiency (2008), Mol. Genet. Metab., 95, 169-173.
[Fyrberg 2008] Fyrberg, A.; Albertioni, F.; Lotfi, K. RNAi depletion of deoxycytidine and deoxyguanosine kinase in human leukemic CEM cells (2008), Nucleosides Nucleotides Nucleic Acids, 27, 712-719.
[Mutahir 2016] Mutahir, Z.; Christiansen, L.S.; Clausen, A.R.; Berchtold, M.W.; Gojkovic, Z.; Munch-Petersen, B.; Knecht, W.; Piskur, J. Gene duplications and losses among vertebrate deoxyribonucleoside kinases of the non-TK1 family (2016), Nucleosides Nucleotides Nucleic Acids, 35, 677-690 .